Compound: Aspidinol
KEGG compound C10673

[Properties]
Formula: C12H16O4
Exact mass: 224.1049
Mol weight: 224.25

[Classification]
Phytochemical compounds > Polyketides > Others > Phloroglucinols

[Cross-references]
CAS: 519-40-4
PubChem: 12856
KNApSAcK: C00002691
NIKKAJI: J167.371H
